Reaction: 2-oxoglutarate (MNXM1368744) + H(+) (MNXM1) + O2 (MNXM735438) + (2R,3S,4S)-Leucoanthocyanidin (MNXM738693) = CO2 (MNXM13) + 3-hydroxy-2-phenylchromenylium (MNXM14561) + succinate (MNXM25) + 2 H2O (WATER)
Mass and charge balanced.
Compounds:
- 2-oxoglutarate (MNXM1368744; chebi:16810), C5H4O5, charge -2, SMILES O=C([O-])CCC(=O)C(=O)[O-]
- H(+) (MNXM1; mnx:PROTON), H, charge 1, SMILES [H+]
- O2 (MNXM735438; chebi:15379), O2, charge 0, SMILES O=O
- (2R,3S,4S)-Leucoanthocyanidin (MNXM738693; keggC:C21418), C15H14O3, charge 0, SMILES O[C@@H]1[C@@H](C2=CC=CC=C2)OC2=CC=CC=C2[C@@H]1O
- CO2 (MNXM13; chebi:16526), CO2, charge 0, SMILES O=C=O
- 3-hydroxy-2-phenylchromenylium (MNXM14561; chebi:36113), C15H11O2, charge 1, SMILES OC1=C(C2=CC=CC=C2)[O+]=C2C=CC=CC2=C1
- succinate (MNXM25; chebi:30031), C4H4O4, charge -2, SMILES O=C([O-])CCC(=O)[O-]
- H2O (WATER; mnx:WATER), H2O, charge 0, SMILES [H]O[H]

The same reaction in each source database:
- KEGG: (2R,3S,4S)-Leucoanthocyanidin + 2-Oxoglutarate + Oxygen + H+ <=> Anthocyanidin with a 3-hydroxy group + Succinate + CO2 + 2 H2O

Names: (2R,3S,4S)-leucoanthocyanidin,2-oxoglutarate:oxygen oxidoreductase; anthocyanidin synthase
EC numbers: 1.14.20.4 (anthocyanidin synthase)
Source identifiers: KEGG R11993
MetaNetX MNXR163589
